MPP2: innate immunity interactions
Curated in InnateDB. Organism: Homo sapiens.

- ERBB2IP physically interacts with MPP2 (physical interaction). peptide array, PMID 15123239; unspecified method, PMID 15123239